D-alanine degradation in Paramagnetospirillum magneticum (strain ATCC 700264 / AMB-1) (Magnetospirillum magneticum)

Class: Amino-acid degradation

Sub-pathway: NH(3) and pyruvate from D-alanine
Step 1 of 1: D-amino acid dehydrogenase, gene dadA (amb2799), UniProt Q2W3H2, EC 1.4.99.-
  a D-alpha-amino acid + A + H2O = a 2-oxocarboxylate + AH2 + NH4(+) [RHEA:18125]
  Cofactors: FAD
